Organism: Bacillus cereus (strain AH820)

Member: S-adenosylmethionine:tRNA ribosyltransferase-isomerase, gene queA (BCAH820_4498), UniProt B7JQ04, EC 2.4.99.17
  7-aminomethyl-7-carbaguanosine(34) in tRNA + S-adenosyl-L-methionine = epoxyqueuosine(34) in tRNA + adenine + L-methionine + 2 H(+) [RHEA:32155]
  Location: Cytoplasm
  Function: Transfers and isomerizes the ribose moiety from AdoMet to the 7-aminomethyl group of 7-deazaguanine (preQ1-tRNA) to give epoxyqueuosine (oQ-tRNA).
  Evidence for the pathway: by sequence model
Member: NADPH-dependent 7-cyano-7-deazaguanine reductase, gene queF (BCAH820_1433), UniProt B7JFS7, EC 1.7.1.13
  7-aminomethyl-7-carbaguanine + 2 NADP(+) = 7-cyano-7-carbaguanine + 2 NADPH + 3 H(+) [RHEA:13409]
  Location: Cytoplasm
  Function: Catalyzes the NADPH-dependent reduction of 7-cyano-7-deazaguanine (preQ0) to 7-aminomethyl-7-deazaguanine (preQ1).
  Evidence for the pathway: by sequence model
Member: Queuine tRNA-ribosyltransferase, gene tgt (BCAH820_4497), UniProt B7JQ03, EC 2.4.2.29
  7-aminomethyl-7-carbaguanine + guanosine(34) in tRNA = 7-aminomethyl-7-carbaguanosine(34) in tRNA + guanine [RHEA:24104]
  Cofactors: Zn(2+)
  Evidence for the pathway: by sequence model

Pathway: tRNA-queuosine biosynthesis (trna modification) in Bacillus cereus (strain AH820).
